Complex: Intraflagellar transport complex A
Organism: Homo sapiens
Complex Portal accession: CPX-5021
Also called: Intraflagellar transport particle A; Intraciliary transport particle A; Intraciliary transport complex A; IFT complex A; IFT-A complex

IFT particles, composed of the IFT-A and IFT-B (CPX-5022) complexes, enable bidirectional motility along axoneme microtubules essential for the formation (ciliogenesis) and maintenance of cilia that assemble within a membrane projection from the cell surface. Outward or anterograde movement from the cell body to the ciliary tip is powered by kinesin-2 while the inward or retrograde movement back to the cell body is powered by cytoplasmic Dynein-2 motor. Required to recruit TULP3 (O75386) to primary cilia to allow entry into cilia of G protein-coupled receptors (GPCRs). Interacts with the BBSome complex (CPX-1908) to mediate ciliary transport. Patients with mutations in IFT43 develop ciliopathies.

Properties: The complex can be divided into the two subcomplexes: the core subcomplex is composed of IFT122, IFT140 and WDR19 (IFT144); the non-core subcomplex is composed of IFT43, WDR35 (IFT121) and TTC21B (IFT139). The core and non-core subcomplexes are connected by the interaction between IFT122 and the IFT43-WDR35 dimer. Molecular mass estimated to be between 710 and 760 KDa.

Gene Ontology: intraciliary transport particle A (GO:0030991); cilium (GO:0005929); cilium assembly (GO:0060271); intraciliary retrograde transport (GO:0035721)

Components:
TTC21B (Tetratricopeptide repeat protein 21B, UniProt Q7Z4L5)
WDR19 (WD repeat-containing protein 19, UniProt Q8NEZ3)
IFT43 (Intraflagellar transport protein 43 homolog, UniProt Q96FT9)
IFT140 (Intraflagellar transport protein 140 homolog, UniProt Q96RY7)
IFT122 (Intraflagellar transport protein 122 homolog, UniProt Q9HBG6)
WDR35 (WD repeat-containing protein 35, UniProt Q9P2L0)

Disease: Ciliopathy [EFO:0003900]: A ciliopathy is a genetic disorder of the cellular cilia or the cilia anchoring structures, the basal bodies, or of ciliary function.
Reactome: R-HSA-5610555, R-HSA-5625350
Evidence: physical interaction evidence used in manual assertion (ECO:0000353); intact:EBI-12450542
References: PMID 29272450, PMID 23945166, PMID 22118932, PMID 26498262, PMID 27806291